Organism: Actinobacillus pleuropneumoniae serotype 7 (strain AP76)

Sub-pathway: D-ribose 5-phosphate from D-ribulose 5-phosphate (non-oxidative stage)
Step 1 of 1: Ribose-5-phosphate isomerase A, gene rpiA (APP7_1458), UniProt B3H285, EC 5.3.1.6
  aldehydo-D-ribose 5-phosphate = D-ribulose 5-phosphate [RHEA:14657]
  Evidence for the pathway: by sequence model

Sub-pathway: D-glyceraldehyde 3-phosphate and beta-D-fructose 6-phosphate from D-ribose 5-phosphate and D-xylulose 5-phosphate (non-oxidative stage)
Step 2 of 3: Transaldolase, gene tal (APP7_0062), UniProt B3GZQ2, EC 2.2.1.2
  D-sedoheptulose 7-phosphate + D-glyceraldehyde 3-phosphate = D-erythrose 4-phosphate + beta-D-fructose 6-phosphate [RHEA:17053]
  Location: Cytoplasm
  Function: Transaldolase involved in the non-oxidative phase in the pentose phosphate pathway. Catalyzes the reversible conversion of sedoheptulose-7-phosphate and D-glyceraldehyde 3-phosphate into erythrose-4-phosphate and beta-D-fructose 6-phosphate. Transaldolase is important for the balance of metabolites in the pentose-phosphate pathway.
  Evidence for the pathway: by sequence model

Pathway: pentose phosphate pathway (carbohydrate degradation) in Actinobacillus pleuropneumoniae serotype 7 (strain AP76).
